RET
Organism: Homo sapiens
Protein name: Proto-oncogene tyrosine-protein kinase receptor Ret

Ligands in cell-cell communication lists:
1. NRTN (Neurturin): listed by Baccin 2019 (via LIANA), CellTalkDB, Cellinker (via LIANA), ConnectomeDB2025, EMBRACE (via LIANA), HPMR (via LIANA), LRdb, NicheNet v1, NicheNet v2, OmniPath ligrecextra, Qiao 2014, Ramilowski 2015, connectomeDB2020, iTALK; secreted ligand; literature supported; stimulation; PMID 9182803, 9192898, 31392261, 31535977
2. PSPN (Persephin): listed by Baccin 2019 (via LIANA), CellTalkDB, Cellinker (via LIANA), ConnectomeDB2025, EMBRACE (via LIANA), HPMR (via LIANA), LRdb, NicheNet v1, NicheNet v2, OmniPath ligrecextra, Qiao 2014, Ramilowski 2015, connectomeDB2020, iTALK; secreted ligand; literature supported; stimulation; PMID 11116144
3. ARTN (Artemin): listed by Baccin 2019 (via LIANA), CellTalkDB, Cellinker (via LIANA), ConnectomeDB2025, EMBRACE (via LIANA), HPMR (via LIANA), LRdb, NicheNet v1, NicheNet v2, OmniPath ligrecextra, Ramilowski 2015, connectomeDB2020, iTALK; secreted ligand; literature supported; stimulation; PMID 9883723, 30853893, 31535977
4. GDNF (Glial cell line-derived neurotrophic factor): listed by Baccin 2019 (via LIANA), CellTalkDB, Cellinker (via LIANA), ConnectomeDB2025, HPMR (via LIANA), LRdb, NicheNet v1, NicheNet v2, OmniPath ligrecextra, Qiao 2014, Ramilowski 2015, connectomeDB2020, iTALK; secreted ligand; literature supported; stimulation; PMID 9182803, 9482105, 14514671, 8674117, 25684228, 11106404, 25675305, 23429478, 23331499, 22751117, 31535977
5. VEGFB (Vascular endothelial growth factor B): listed by CellTalkDB, EMBRACE (via LIANA), LIANA consensus, LRdb, NicheNet v2, OmniPath ligrecextra, Ramilowski 2015, iTALK; putative; growth factor; PMID 32196115
6. VEGFA (Vascular endothelial growth factor A, long form): listed by CellTalkDB, EMBRACE (via LIANA), LIANA consensus, LRdb, OmniPath ligrecextra, Ramilowski 2015, iTALK; putative; growth factor; PMID 32196115
7. GDF15 (Growth/differentiation factor 15): listed by CellTalkDB, ConnectomeDB2025, LIANA consensus, NicheNet v2; PMID 28846099
8. 24-Epibrassinolide: listed by MetaLinksDB; metabolite binding; score 339
9. Adenosine: listed by MetaLinksDB; metabolite binding; score 800
10. Adenosine monophosphate: listed by MetaLinksDB; metabolite binding; score 800
11. D-Mannose: listed by MetaLinksDB; metabolite binding; score 439
12. Erlotinib: listed by MetaLinksDB; metabolite inhibition; score 588
13. Fumaric acid: listed by MetaLinksDB; metabolite binding; score 428
14. Gefitinib: listed by MetaLinksDB; metabolite binding; score 607; metabolite activation
15. ICAM5 (Intercellular adhesion molecule 5): listed by NicheNet v1; predicted
16. L-2,4-diaminobutyric acid: listed by MetaLinksDB; metabolite binding; score 428
17. MET (Hepatocyte growth factor receptor): listed by Cellinker (via LIANA)
18. PTPRF (Receptor-type tyrosine-protein phosphatase F): listed by NicheNet v1; predicted
19. Sulfate: listed by MetaLinksDB; metabolite binding; score 800
20. Sunitinib: listed by MetaLinksDB; metabolite binding; score 943; metabolite inhibition
21. all-trans-Retinoic acid: listed by MetaLinksDB; metabolite activation; score 747
22. beta-Sitostenone: listed by MetaLinksDB; metabolite binding; score 428